pid_m_201617_CFLAR/RIP1
Signalling relations curated in SPIKE. Organism: Homo sapiens.
Generated from PID pid_m_201617

Complex with members: RIPK1, CFLAR
Downstream: pid_m_201617_CFLAR/RIP1 activates (+) pid_m_201619_FASLG/FAS/FADD/FAF1/Caspase 8, acting on FADD. Generated from PID catalysis pid_i_200472_activator_1 and reaction (pid_i_200472)

fas signaling pathway (cd95)
Downstream: pid_m_201617_CFLAR/RIP1 activates (+) pid_m_201618_FASLG/FAS/FADD/FAF1/Caspase 10, acting on CASP10. Generated from PID catalysis pid_i_200471_activator_1 and reaction (pid_i_200471)

fas signaling pathway (cd95)
Downstream: pid_m_201617_CFLAR/RIP1 inhibits (-) NFKB1. Generated from PID catalysis pid_i_200486_inhibitor_1 and reaction (pid_i_200486) [Dohrman 2005, PMID 15843523] [Kreuz 2004, PMID 15289496]